One subsystem of iEC1372_W3110, a genome-scale metabolic model of Escherichia coli str. K-12 substr. W3110: 2 reactions and 1 gene.
The model file names no subsystems; reactions are grouped by the subsystem or pathway that their identifiers have in BiGG, VMH, KEGG or MetaCyc, so a group may be only a fragment of its pathway.

- Trans-Aconitate ⇌ Cis-Aconitate in the cytosol. Aconitate isomerase (spontaneous) (EC 5.3.3.7), spontaneous (no gene).
- Trans-Aconitate + S-Adenosyl-L-methionine → E-3-carboxy-2-pentenedioate 6-methyl ester + S-Adenosyl-L-homocysteine in the cytosol. Trans-aconitate methyltransferase (EC 2.1.1.144), encoded by Y7U_RS07975.

Subsystem: Alternate Carbon